tetraacylsucrose biosynthesis (Solanum) (MetaCyc pathway; reactions matched in BKMS-react)

-  (EC 2.3.1): 3-(2-methylbutanoyl)-3,4-di(3-methylbutanoyl)sucrose + acetyl-CoA = 2-acetyl-3-(2-methylbutanoyl)-3,4-di(3-methylbutanoyl)sucrose + coenzyme A
   note: natural substrates
   ids: MetaCyc RXN18C3-36
-  (EC 2.3.1): 3-dodecanoyl-3,4-di(3-methylbutanoyl)sucrose + acetyl-CoA = 2-acetyl-3-dodecanoyl-3,4-di(3-methylbutanoyl)sucrose + coenzyme A
   note: natural substrates
   ids: MetaCyc RXN18C3-37
-  (EC 2.3.1): 3-isobutanoyl-3,4-di(3-methylbutanoyl)sucrose + acetyl-CoA = 2-acetyl-3-isobutanoyl-3,4-di(3-methylbutanoyl)sucrose + coenzyme A
   note: natural substrates
   ids: MetaCyc RXN18C3-40
-  (EC 2.3.1): 3-decanoyl-3,4-di(3-methylbutanoyl)sucrose + acetyl-CoA = 2-acetyl-3-decanoyl-3,4-di(3-methylbutanoyl)sucrose + coenzyme A
   note: natural substrates
   ids: MetaCyc RXN18C3-41
Gene names in square brackets are Swiss-Prot proteins with that EC number.